Fluoxetine Metabolism Pathway
Source: PathBank, through Pathway Commons. Organism: Homo sapiens.
Genes (5): CYP2C19, CYP2C9, CYP2D6, CYP3A4, CYP3A5
Small molecules (5): Fluoxetine glucuronide; Norfluoxetine; Norfluoxetine glucuronide; fluoxetine; formaldehyde
These relations were computed from reaction records, so a cited paper may support only one of the underlying steps.

Relations between its molecules:
- fluoxetine is consumed under control of CYP2C19 [PMID 11453896, 11752104, 16236141]; CYP2C9 [PMID 14726986]; CYP2D6 [PMID 8618711, 8885123, 10755579, 11673748, 14639062, 14716707 and 6 more]; CYP3A4 [PMID 11752104, 16595712]; CYP3A5.
- Norfluoxetine is used to produce Norfluoxetine glucuronide.
- fluoxetine is used to produce Fluoxetine glucuronide, Norfluoxetine, formaldehyde.
- CYP2C19 controls production of Norfluoxetine; formaldehyde [PMID 15616152].
- Each of CYP2C9, CYP2D6, CYP3A5 controls production of Norfluoxetine, formaldehyde.
- CYP3A4 controls production of Norfluoxetine; formaldehyde [PMID 9586962].